Reaction: 6-phospho-D-glucono-1,5-lactone (MNXM1104491) + a reduced factor 420 (MNXM5291) = beta-D-glucose 6-phosphate (MNXM1105856) + an oxidized factor 420 (MNXM737667)
Not balanced or not checked.
Compounds:
- 6-phospho-D-glucono-1,5-lactone (MNXM1104491; chebi:57955), C6H9O9P, charge -2, SMILES O=C1O[C@H](COP(=O)([O-])[O-])[C@@H](O)[C@H](O)[C@H]1O
- a reduced factor 420 (MNXM5291; metacycM:Reduced-Factor-F420), C19H22N3O11P*, charge -1, SMILES [*]C(=O)[C@H](C)OP(=O)([O-])OC[C@@H](O)[C@@H](O)[C@@H](O)CN1C2=CC(O)=CC=C2CC2=C1NC(=O)NC2=O
- beta-D-glucose 6-phosphate (MNXM1105856; chebi:58247), C6H11O9P, charge -2, SMILES O=P([O-])([O-])OC[C@H]1O[C@@H](O)[C@H](O)[C@@H](O)[C@@H]1O
- an oxidized factor 420 (MNXM737667; metacycM:Oxidized-Factor-F420), C19H20N3O11P*, charge -1, SMILES [*]C(=O)[C@H](C)OP(=O)([O-])OC[C@@H](O)[C@@H](O)[C@@H](O)CN1C2=CC(O)=CC=C2C=C2C(=O)NC(=O)N=C21

The same reaction in each source database:
- MetaCyc: beta-D-glucose 6-phosphate + an oxidized factor 420 = 6-phospho D-glucono-1,5-lactone + a reduced factor 420
- ModelSEED: H+ + beta-D-Glucose 6-phosphate + Oxidized-Factor-F420 = 6-phospho-D-glucono-1-5-lactone + Reduced-Factor-F420

Names: F420-dependent glucose-6-phosphate dehydrogenase 1; D-glucose-6-phosphate:F420 1-oxidoreductase; F420-dependent glucose-6-phosphate dehydrogenase; FGD1; RXN-11283.c; Rv0407; coenzyme F420-dependent glucose-6-phosphate dehydrogenase; glucose-6-phosphate dehydrogenase (coenzyme-F420)
EC numbers: 1.1.98.2 (glucose-6-phosphate dehydrogenase (coenzyme-F420))
Source identifiers: MetaCyc RXN-11283, ModelSEED rxn21606
MetaNetX MNXR116830
